# References for The Aegerolysin (Aegerolysin) Family (TC 1.C.119)

Balbi, T., F. Trenti, A. Panevska, G. Bajc, G. Guella, C. Ciacci, B. Canonico, L. Canesi, and K. Sepčić. (2022). Ceramide Aminoethylphosphonate as a New Molecular Target for Pore-Forming Aegerolysin-Based Protein Complexes. Front Mol Biosci 9: 902706.
Kraševec, N., A. Panevska, &.#.3.5.2.;. Lemež, J. Razinger, K. Sepčić, G. Anderluh, and M. Podobnik. (2021). Lipid-Binding Aegerolysin from Biocontrol Fungus. Toxins (Basel) 13:.
Nayak, A.P., F.M. Blachere, J.M. Hettick, S. Lukomski, D. Schmechel, and D.H. Beezhold. (2011). Characterization of recombinant terrelysin, a hemolysin of Aspergillus terreus. Mycopathologia 171: 23-34.
Novak, M., N. Kraševec, M. Skočaj, P. Maček, G. Anderluh, and K. Sepčić. (2015). Fungal aegerolysin-like proteins: distribution, activities, and applications. Appl. Microbiol. Biotechnol. 99: 601-610.
Panevska, A., V. Hodnik, M. Skočaj, M. Novak, &.#.3.5.2.;. Modic, I. Pavlic, S. Podržaj, M. Zarić, N. Resnik, P. Maček, P. Veranič, J. Razinger, and K. Sepčić. (2019). Pore-forming protein complexes from Pleurotus mushrooms kill western corn rootworm and Colorado potato beetle through targeting membrane ceramide phosphoethanolamine. Sci Rep 9: 5073.